menaquinol-7 biosynthesis

Source: MetaCyc pathway diagram

Processes:
1. 2-carboxy-1,4-naphthoquinol + all-trans-heptaprenyl diphosphate + H+ => diphosphate + CO2 + demethylmenaquinol-7
   catalysed by: MenA
2. SAM + demethylmenaquinol-7 => SAH + menaquinol-7 + H+
   catalysed by: MenH

Identifier: PWY-5839
